Proposed diagram of signaling pathways of TLCA mediated RMCCA-1 proliferation
Taurolithocholic acid promotes intrahepatic cholangiocarcinoma cell growth via muscarinic acetylcholine receptor and EGFR/ERK1/2 signaling pathway. SUMET AMONYINGCHAROEN, et al. Int J Oncol. 2015 Jun;46(6):2317-2326. PMC4441291, F10

Proposed diagram of signaling pathways of TLCA mediated RMCCA-1 proliferation. TLCA binds to M3 AChR, which can be blocked by a non-selective mAChR antagonist (atropine). TLCA activates EGFR, which can be blocked by EGFR kinase inhibitor (AG 1478). Activation of M3 AChR and EGFR resulted in activated downstream MAP kinase signaling, which can be blocked by MEK 1/2 inhibitor (U 0126).

Automatic matches of the figure's words to Homo sapiens gene names (unchecked): MAPK3, MAPK1, CCND1, MAP2K2, EGFR, MAP2K1
